butein
Chlorocebus aethiops, Comparative Toxicogenomics Database, MeSH C040918

Effects on cell and tissue processes:
- butein inhibits the reaction [Shiga Toxin 1 results in decreased cellular metabolic process], in Vero Cells (PMID 36535555)
- butein inhibits the reaction [Shiga Toxin 2 results in decreased cellular metabolic process], in Vero Cells (PMID 36535555)
